# MexL (mexL, PA3678)

Organism: Pseudomonas aeruginosa PAO1
Location: Cytoplasmic
General function: negative regulation of transcription, DNA-templated
Specific function: DNA binding, sequence-specific DNA binding